Pathway: 7-cyano-7-deazaguanine biosynthesis
Organism: Marinobacter nauticus (strain ATCC 700491 / DSM 11845 / VT8) (Marinobacter aquaeolei)

Class: Purine metabolism

Member: 7-cyano-7-deazaguanine synthase, gene queC (Maqu_0106), UniProt A1TWU4, EC 6.3.4.20
  7-carboxy-7-carbaguanine + NH4(+) + 2 ATP => 7-cyano-7-carbaguanine + 2 AMP + 2 diphosphate + 2 H(+) [RHEA:27982]
  7-carboxy-7-carbaguanine + ATP + H(+) => 7-carboxyadenylyl-7-carbaguanine + diphosphate [RHEA:85175]
  7-carboxyadenylyl-7-carbaguanine + NH4(+) => 7-amido-7-carbaguanine + AMP + 2 H(+) [RHEA:85179]
  7-amido-7-carbaguanine + ATP => 7-iminomethyladenylyl-7-carbaguanine + diphosphate [RHEA:85183]
  7-iminomethyladenylyl-7-carbaguanine => 7-cyano-7-carbaguanine + AMP + H(+) [RHEA:85187]
  Cofactors: Zn(2+)
  Function: Catalyzes the ATP-dependent conversion of 7-carboxy-7-deazaguanine (CDG) to 7-cyano-7-deazaguanine (preQ(0)).
  Evidence for the pathway: by sequence model
